ZNF789 (Homo sapiens): relations recorded in Comparative Toxicogenomics Database
Pathway Commons computed the links between genes from records about chemicals. Many just mean that two genes share a chemical or a treatment in the cited papers.

ZNF789 has its expression controlled by NOG [PMID 27188386].
ZNF789 is affected by 2-methylcholine [PMID 21179406]; atrazine [PMID 22378314]; bisphenol A [PMID 27685785, 33670352]; cyclosporin A [PMID 20106945, 25562108, 27989131]; dorsomorphin [PMID 27188386]; folic acid [PMID 21867686]; leflunomide [PMID 28988120]; niclosamide [PMID 36318118]; quercetin [PMID 21632981]; sunitinib [PMID 31533062]; trichostatin A [PMID 24935251]; valproic acid [PMID 23179753, 24935251, 26272509, 27188386].